Organism: Burkholderia cenocepacia (strain ATCC BAA-245 / DSM 16553 / LMG 16656 / NCTC 13227 / J2315 / CF5610) (Burkholderia cepacia (strain J2315))

Member: Bifunctional protein FolD, gene folD (BceJ2315_21750), UniProt B4EDU1, EC 1.5.1.5, 3.5.4.9
  (6R)-5,10-methylene-5,6,7,8-tetrahydrofolate + NADP(+) = (6R)-5,10-methenyltetrahydrofolate + NADPH [RHEA:22812]
  (6R)-5,10-methenyltetrahydrofolate + H2O = (6R)-10-formyltetrahydrofolate + H(+) [RHEA:23700]
  Function: Catalyzes the oxidation of 5,10-methylenetetrahydrofolate to 5,10-methenyltetrahydrofolate and then the hydrolysis of 5,10-methenyltetrahydrofolate to 10-formyltetrahydrofolate.
  Evidence for the pathway: by sequence model

Pathway: tetrahydrofolate interconversion (one-carbon metabolism) in Burkholderia cenocepacia (strain ATCC BAA-245 / DSM 16553 / LMG 16656 / NCTC 13227 / J2315 / CF5610) (Burkholderia cepacia (strain J2315)).
